Organism: Beutenbergia cavernae DSM 12333
Source: RegPrecise 3
Regulator type: Transcription factor
Size: 1 genes in 1 operons
Method: comparative genomics reconstruction; positions are relative to the first gene's start codon

Regulated operons:
Operon COG2364
  Site: CGGTCCAGTGT-(4)-GAAGTGGCTAT-(7)-CAGGCCAATCG at 17 (score 11.3)
  COG2364 (Bcav_3925): predicted membrane protein

Regulon: PdxR3 regulon
Biological process: Pyridoxine/pyridoxal homeostasis
Regulator family: GntR/MocR
Regulator locus tag: Bcav_3924
Regulog: PdxR3 - Micrococcineae
